Drug group: Ritodrine
KEGG drug group DG00450

Class:
Cardiovascular agent
DG01456  Adrenergic receptor agonist
DG01455  beta-Adrenergic receptor agonist
DG01452  beta2-Adrenergic receptor agonist

Members:
D02359  Ritodrine (USAN/INN)
D01263  Ritodrine hydrochloride (JP19/USP)  <JP>

Comment:
ATC code: G02CA01
